SynGO synapse annotation of Snapin
Organism: Rattus norvegicus
Type: Gene Ontology causal activity model
Rationale: Figure 1e-h. confocal microscopy of primary hippocampal neurons that are triply immunostained for snapin, EHD1 and synaptophysin show partial overlap of all 3 proteins, indicating that EHD1 and snapin colocalize with presynaptic terminal marker synaptophysin. Further assays show that EHD1 and SNAP25 interact with the same interaction-domain of snapin (fig 3,4), providing additional indirect evidence for presynaptic localization of snapin. Note that unlike EHD1, there is no immunogold data for snapin in this paper.. Experimental description: "Immunoelectron microscopy Four male Wistar rats of approximately 200 g each were perfused with 4% paraformaldehyde and 0.1% glutaraldehyde in 0.1 M phosphate buffer. The brains and spinal cords were removed and sectioned coronally at 100 μm thickness using a Vibratome. The floating sections were washed for 3 h in phosphate-buffered saline (PBS) to remove traces of fixative and immersed for 1 h in a solution of 5% normal goat serum in PBS to block non-specific binding of antibodies. They were then incubated overnight with affinity purified antibody to EHD1 (Xu et al., 2004), diluted 1:100 in PBS." "The EHD1 antibody was prepared and characterized as previously described (Lowe et al., 1996; Xu et al., 2001). In brief, rabbits were injected with 300 μg of purified recombinant GST-EHD1 emulsified in complete Freund's adjuvant, followed by booster injections containing similar amounts of the antigen emulsified in incomplete Freund's adjuvant at 2-week intervals. The animals were bled 10 days after the third and subsequent booster injections and the serum was affinity purified by incubation with cyanogen bromide-activated-sepharose beads coupled with GST-EHD, and antibodies eluted from the beads (Xu et al., 2004)."
Gene products: Snapin

Annotated activities:
1. activity of Snapin [cell-based assay, confocal microscopy, immunodetection assay: PMID 20696250]
   occurs in: presynapse (part of glutamatergic synapse (part of hippocampal formation)) [PMID 20696250]